Reaction: 5alpha-acetoxytaxa-4(20),11-dien-13alpha-ol,[reduced NADPH---hemoprotein reductase]:oxygen oxidoreductase (10beta-hydroxylating)
KEGG reaction R13831

Equation:
5alpha-Acetoxytaxa-4(20),11-dien-13alpha-ol + [Reduced NADPH---hemoprotein reductase] + Oxygen <=> 5alpha-Acetoxytaxa-4(20),11-dien-10beta,13alpha-diol + [Oxidized NADPH---hemoprotein reductase] + H2O

Substrate-product pairs:
  C23265 / C23266 (RC00723)

Enzymes:
  taxane 10beta-hydroxylase (EC 1.14.14.105)

Orthologs:
  taxane 10beta-hydroxylase (CYP725A1, K12924)

References:
  Liang F et al. Complete biosynthesis and production of paclitaxel in a plant host. Nat Chem Biol (2026) PMID:43073321
